Drug group: Levomethadone
KEGG drug group DG01002

[Class]
- Neuropsychiatric agent
- DG01498  NMDA receptor antagonist
- DG01564  Opioid receptor agonist
- DG01563  mu-Opioid receptor agonist
- Analgesic
- DG01984  Opioid analgesics
- Other
- DG01718  Drugs for addictive disorder
- DG01717  Drugs for opioid dependence

[Members]
- D08121  Levomethadone (INN)
- D08122  Levomethadone hydrochloride

[Comment]
- ATC code: N07BC05
